Metal ion SLC transporters

Organism: Homo sapiens
Source: Reactome R-HSA-425410; GO: metal ion transport (GO:0030001)

Parent pathway: SLC-mediated transmembrane transport
Sub-pathways:
- Zinc transporters
- Sodium/Proton exchangers
- Sodium/Calcium exchangers

Six SLC gene families encode proteins which mediate transport of metals. The families are SLC11, SLC30, SLC31, SLC39, SLC40 and SLC41 (He L et al, 2009; Bressler JP et al, 2007).
PMID: 17215883, 18690016, 17439925, 12734757, 16825786, 12827356, 12836025, 16720382, 12748861, 19164095, 12845533, 16908340, 15157936, 14530973, 17374385, 16675045

Steps, following the curated links (steps without a link are placed after those that make their inputs):

Step 1: SLC11A2 cotransports Fe2+, H+ from extracellular region to cytosol
The primary site for absorption of dietary iron is the duodenum. Ferrous iron (Fe2+) is taken up from the gut lumen across the apical membranes of enterocytes and released into the portal vein circulation across basolateral membranes. The human gene SLC11A2 encodes the divalent cation transporter DCT1 (NRAMP2, Natural resistance-associated macrophage protein 2). DCT1 resides on the apical membrane of enterocytes and mediates the uptake of many metal ions, particularly ferrous iron, into these cells (Tandy et al. 2000).
Equation: H+ [extracellular region] + Fe2+ [extracellular region] → Fe2+ [cytosol] + H+ [cytosol]
Catalysed by: SLC11A2 [plasma membrane], iron ion transmembrane transporter activity
PMID: 10625641
Follows, from another pathway: Reduction of extracellular Fe3+ (in Iron uptake and transport)
Leads to: step 3, step 2

Step 2: Ferroportin mediates iron efflux on macrophages
SLC40A1 (MTP1 aka ferroportin or IREG1) is highly expressed on macrophages where it mediates iron efflux from the breakdown of haem (Schimanski et al. 2005). SLC40A1 colocalizes with ceruloplasmin (CP) which stablizes SLC40A1 and is necessary for the efflux reaction to occur (Texel et al. 2008). Six copper ions are required as cofactor. Ceruloplasmin (CP) also catalyses the conversion of iron from ferrous (Fe2+) to ferric form (Fe3+), thereby assisting in its transport in the plasma in association with transferrin, which can only carry iron in the ferric state. As well as being expressed on macrophages, SLC40A1 is also highly expressed in the duodenum, placenta (where it may mediate the transport of iron from maternal to foetal circulation), muscle and spleen.
Equation: Fe2+ [cytosol] → Fe2+ [extracellular region]
Catalysed by: SLC40A1:CP:6Cu2+ [plasma membrane], iron ion transmembrane transporter activity
Where:
  SLC40A1:CP:6Cu2+ = complex of SLC40A1, CP, 6 Cu2+
PMID: 19021540, 15692071

Step 3: NRAMP1 transports divalent metal ions across phagosomal membranes of macrophages
Natural resistance-associated macrophage proteins (NRAMPs) regulate macrophage activation for antimicrobial activity against intracellular pathogens. They do this by mediating bivalent metal ion transport across macrophage membranes and the subsequent use of these ions in the Fenton/and or Haber–Weiss reactions of free radical formation.
The human gene SLC11A1 encodes NRAMP1 (Kishi F, 2004; Kishi F and Nobumoto M, 1995) which can utilize the protonmotive force to mediate divalent iron (Fe2+), zinc (Zn2+) and manganese (Mn2+) influx to or efflux from phagosomes in an antiport mechanism (Goswami et al., 2001).
Equation: Divalent metals transported by NRAMP1 [cytosol] + H+ [phagocytic vesicle lumen] → Divalent metals transported by NRAMP1 [phagocytic vesicle lumen] + H+ [cytosol]
Catalysed by: SLC11A1 [late endosome membrane], metal cation:proton antiporter activity
Where:
  Divalent metals transported by NRAMP1 = any of Zn2+, Fe2+, Mn2+
PMID: 8537108, 11237855, 7980580
Follows, from another pathway: SLC39A1-4 transports Zn2+ from extracellular region to cytosol (in Zinc influx into cells by the SLC39 gene family); hZIP5 mediates zinc uptake by cells (in Zinc influx into cells by the SLC39 gene family); ZIP6 and ZIP14 mediate zinc influx into cells (in Zinc influx into cells by the SLC39 gene family); ZIP7 mediates zinc efflux from the endoplasmic reticulum (in Zinc influx into cells by the SLC39 gene family); ZIP8 mediates zinc influx into cells (in Zinc influx into cells by the SLC39 gene family); hZIP10 mediates zinc influx into cells (in Zinc influx into cells by the SLC39 gene family)

Step 4: MagT transporters mediate magnesium uptake into cells
Magnesium (Mg2+) is an abundant cation that is important for many intracellular biochemical functions, especially as a cofactor for ATP. Intracellular Mg2+ concentrations must be finely regulated and recently, transporters for this cation have been elucidated. The human genes SLC41A1 and SLC41A2 encode magnesium transport proteins 1 and 2 respectively (MagT1 and MagT2). They both mediate the uptake of Mg2+ into cells (Goytain A and Quamme GA, 2005; Sahni J et al, 2007). A third human gene, SLC41A3, is also thought to encode a MagT protein but has not been characterized yet.
Equation: Mg2+ [extracellular region] → Mg2+ [cytosol]
Catalysed by: MagT1/2 [plasma membrane], magnesium ion transmembrane transporter activity
Where:
  MagT1/2 = any of SLC41A1, SLC41A2
PMID: 16984228, 15804357

Step 5: SLC30A10 transports Mn2+ from cytosol to extracellular region
Manganese (Mn2+) is an essential metal that functions as a cofactor required for the activity of numerous essential enzymes but at at elevated levels, M2+n becomes toxic as it enhances oxidative stress, compromises mitochondrial function and induces cell death. Mn2+ is excreted by the liver in bile but excess Mn2+ preferentially accumulates in the basal ganglia, leading to the development of an irreversible and incurable Parkinsonian-like syndrome (Tuschl et al. 2012, Quadri et al. 2012, Leyva-Illades et al. 2014). SLC30A10 had previously been presumed to be a zinc transporter but now has been confirmed to function as an essential Mn2+ transporter in humans (Tuschi et al. 2012), mediating the efflux of Mn2+ from cells ( Leyva-Illades et al. 2014) by antiporting calcium ions (Ca2+) into the cell (Levy et al., 2019).
Equation: Ca2+ [extracellular region] + Mn2+ [cytosol] → Ca2+ [cytosol] + Mn2+ [extracellular region]
Catalysed by: SLC30A10 [plasma membrane], manganese ion transmembrane transporter activity
PMID: 30755481, 22341972, 25319704, 22341971

Step 6: SLC40A1:HEPH:6Cu2+ transports Fe2+ from cytosol to extracellular region
The primary site for absorption of dietary iron is the duodenum. Ferrous iron (Fe2+) is taken up from the gut lumen across the apical membranes of enterocytes and released into the portal vein circulation across basolateral membranes.
The human gene SLC40A1 encodes the metal transporter protein MTP1 (aka ferroportin or IREG1). This protein resides on the basolateral membrane of enterocytes and mediates ferrous iron efflux into the portal vein (Schimanski et al. 2005). MTP1 colocalizes with hephaestin (HEPH) which stablizes MTP1 and is necessary for the efflux reaction to occur (Han & Kim 2007, Chen et al. 2009). As well as the dudenum, MTP1 is also highly expressed on macrophages (where it mediates iron efflux from the breakdown of haem) and the placenta (where it may mediate the transport of iron from maternal to foetal circulation). It is also expressed in muscle and spleen.
Equation: Fe2+ [cytosol] → Fe2+ [extracellular region]
Catalysed by: SLC40A1:HEPH:6Cu2+ [plasma membrane], ferrous iron transmembrane transporter activity
Where:
  SLC40A1:HEPH:6Cu2+ = complex of SLC40A1, 6 Cu2+, HEPH
PMID: 15692071, 17486601, 19452451
Leads on, in another pathway, to: Oxidation of Fe2+ by hephaestin (in Iron uptake and transport)

Step 7: SLC31A1 transports Cu1+ from extracellular region to cytosol
Copper (Cu) is essential for many important biological processes such as mitochondrial oxidative phosphorylation, detoxification of free radicals, iron metabolism and neurotransmiter synthesis. Copper is transported as monovalent ion (reviewed by Lane et al., 2025). Too much influx results in cell poisoning. In humans, there are two member of the SLC31 gene family that are implicated in copper transport. The human gene SLC31A1 encodes human copper transporter 1, hCTR1 and is ubiquitiously expressed, with highest levels seen in the liver.. It was first identified by functional complementation in ctr1-deficient yeast (Zhou B and Gitschier J, 1997). hCTR1 exists as a homotrimer at the plasma membrane of cells (De Feo CJ et al, 2007) and is responsible for high-affinity copper uptake (Lee J et al, 2002). The second gene product, hCTR2, has not be characterized yet.
Equation: Cu1+ [extracellular region] → Cu1+ [cytosol]
Catalysed by: SLC31A1 [plasma membrane], copper ion transmembrane transporter activity
Where:
  Cu1+ = copper(1+)
PMID: 40414313, 17211682, 11734551, 9207117

Genes (sub-pathways included) (44): CALM1, CP, HEPH, SLC11A1, SLC11A2, SLC24A1, SLC24A2, SLC24A3, SLC24A4, SLC24A5, SLC30A1, SLC30A10, SLC30A2, SLC30A3, SLC30A5, SLC30A8, SLC31A1, SLC39A1, SLC39A10, SLC39A14, SLC39A2, SLC39A3, SLC39A4, SLC39A5, SLC39A6, SLC39A7, SLC39A8, SLC40A1, SLC41A1, SLC41A2, SLC8A1, SLC8A2, SLC8A3, SLC8B1, SLC9A1, SLC9A2, SLC9A3, SLC9A4, SLC9A5, SLC9A6, SLC9A7, SLC9A8, SLC9A9, SRI